Reaction catalysed:
- 2 Fe(III)-[cytochrome c] + succinate = fumarate + 2 Fe(II)-[cytochrome c] + 2 H(+)
Rhea reactions: 2 Fe(III)-[cytochrome c] + succinate = fumarate + 2 Fe(II)-[cytochrome c] + 2 H(+) (RHEA:77903)
Cofactors recorded on its proteins: FAD (3), heme c (3)

Swiss-Prot proteins (3 in 3 organisms):
- Shewanella frigidimarina: fccA (P0C278)
- Shewanella frigidimarina (strain NCIMB 400): fccA (Q07WU7)
- Shewanella oneidensis (strain ATCC 700550 / JCM 31522 / CIP 106686 / LMG 19005 / NCIMB 14063 / MR-1): fccA (P83223)

This is EC 1.3.2.4, fumarate reductase (cytochrome).
Class: Oxidoreductases (EC 1.-.-.-) > Acting on the CH-CH group of donors (EC 1.3.-.-) > With a cytochrome as acceptor (EC 1.3.2.-)
Comments:
- Contains a non-covalently bound FAD cofactor and four heme c groups.
- The enzyme, characterized from the bacterium Shewanella frigidimarina, is a soluble periplasmic protein that functions as a terminal electron acceptor during anaerobic growth.
- The direct electron donor is the membrane-bound tetraheme c-type cytochrome CymA (EC 7.1.1.8), which receives the electrons from the membrane quinol pool.
